Pathway figure: Hypothetical model showing the role of CipB and CipI in S
Paper: Regulation of the Competence Pathway as a Novel Role Associated with a Streptococcal Bacteriocin. Delphine Dufour, et al. J Bacteriol. 2011 Dec;193(23):6552-6559. PMC3232909, F6

Caption: Hypothetical model showing the role of CipB and CipI in S. mutans competence regulatory cascade. This model integrates the primary circuit sensing CSP, the ComDE two-component system, the ComR/ComS circuit, the CSP-inducible CipB bacteriocin, and its immunity factor, CipI. At low cell density (low CSP levels), the major competence system remains inactive and other systems, such as CiaHR (, ), HtrA (), and HdrMR (, ), induce a basal level of genetic competence. Both cipB and cipI genes are dependent on the ComE regulator for their transcription. However, the expression of cipI shows an additional level of density-dependent control via the LiaSR two-component system (). CipI then sequesters CipBin present at low concentrations and prevents its regulatory function. When the cell density reaches a critical threshold concentration (high CSP levels), the ComDE two-component system activates cipB gene expression, affecting the balance between CipB and CipI proteins. Unsequestered CipBin can act as a peptide regulator to activate competence gene expression via the ComE and/or ComR regulators (see text for additional details). CipBin, unprocessed intracellular form of CipB; CipBout, mature extracellular (outside) form of CipB. Solid arrows indicate processing steps or transcriptional regulation that has been previously demonstrated. Dashed arrows indicate hypothetical links.
